kat2a (ZFIN:ZDB-GENE-080403-11)
Organism: Danio rerio
Type: Gene Ontology causal activity model

Annotated activities:
- kat2a acts causally upstream of or within bone morphogenesis [mutant phenotype: PMID 30424580]
- kat2a acts causally upstream of or within heart development [mutant phenotype: PMID 29174768]
- kat2a acts causally upstream of or within limb development [mutant phenotype: PMID 29174768]